Oxidative Phosphorylation in an organism that the file does not name
Subsystem of Published model iMP429_fixed, a genome-scale metabolic model of an organism that the file does not name. It holds 1 reaction and 2 genes.
The model file names no subsystems; reactions are grouped by the subsystem or pathway that their identifiers have in BiGG, VMH, KEGG or MetaCyc, so a group may be only a fragment of its pathway.

1. thioredoxin reductase NADPH, EC 1.6.4.5, 1.8.1.9
   H+ + NADPH + Oxidized thioredoxin => NADP+ + Reduced thioredoxin  (cytosol)
   Genes: stu1417 or stu1650

Genes: stu1417, stu1650